# Cytidine
Organism: Mus musculus

Receptors in cell-cell communication lists:
1. Slc29a1 (Equilibrative nucleoside transporter 1): listed by MEBOCOST; metabolite transporter
2. Slc29a2 (Equilibrative nucleoside transporter 2): listed by MEBOCOST; metabolite transporter